Pathway: dUMP biosynthesis
Organism: Geotalea daltonii (strain DSM 22248 / JCM 15807 / FRC-32) (Geobacter daltonii)

Class: Pyrimidine metabolism

Sub-pathway: dUMP from dCTP (dUTP route)
Step 2 of 2: Deoxyuridine 5'-triphosphate nucleotidohydrolase, gene dut (Geob_2699), UniProt B9M1G7, EC 3.6.1.23
  dUTP + H2O = dUMP + diphosphate + H(+) [RHEA:10248]
  Cofactors: Mg(2+)
  Evidence for the pathway: by sequence model
